# nitrogenase (flavodoxin)
EC 1.19.6.1
Class: Oxidoreductases > Acting on reduced flavodoxin as donor > With dinitrogen as acceptor
Systematic name: reduced flavodoxin:dinitrogen oxidoreductase (ATP-hydrolysing)

## Reaction
4 reduced flavodoxin + N2 + 16 ATP + 16 H2O = 4 oxidized flavodoxin + H2 + 2 NH3 + 16 ADP + 16 phosphate

## Reactions in KEGG
16 ATP + Nitrogen + 4 Reduced flavodoxin + 16 H2O <=> 16 Orthophosphate + 16 ADP + 4 Oxidized flavodoxin + 2 Ammonia + Hydrogen (R05186)

## Substrates
reduced flavodoxin; N2; ATP; H2O

## Products
oxidized flavodoxin; H2; NH3; ADP; phosphate

## Pathways
Nitrogen metabolism (map00910)
Metabolic pathways (map01100)
Microbial metabolism in diverse environments (map01120)

## Comment
Requires Mg2+. It is composed of two components, dinitrogen reductase and dinitrogenase, that can be separated but are both required for nitrogenase activity. Dinitrogen reductase is a [4Fe-4S] protein, which, at the expense of ATP, transfers electrons from a dedicated flavodoxin to dinitrogenase. Dinitrogenase is a protein complex that contains either a molybdenum-iron cofactor, a vanadium-iron cofactor, or an iron-iron cofactor, that reduces dinitrogen in three succesive two-electron reductions from nitrogen to diimine to hydrazine to two molecules of ammonia. The reduction is initiated by formation of hydrogen. The enzyme can also reduce acetylene to ethylene (but only very slowly to ethane), azide to nitrogen and ammonia, and cyanide to methane and ammonia. In the absence of a suitable substrate, hydrogen is slowly formed. Some enzymes utilize ferredoxin rather than flavodoxin as the electron donor (see EC 1.18.6.1, nitrogenase).

## History
EC 1.19.6.1 created 1984, modified 2014

## References
Zumft WG and Mortenson LE. The nitrogen-fixing complex of bacteria. Biochim Biophys Acta 416:1-52 (1975) PMID:164247
Eady RR et al. Nitrogenase of Klebsiella pneumoniae. Purification and properties of the component proteins. Biochem J 128:655-75 (1972) PMID:4344006
Deistung J et al. Electron transfer to nitrogenase in Klebsiella pneumoniae. nifF gene cloned and the gene product, a flavodoxin, purified. Biochem J 231:743-53 (1985) PMID:3907625
